MNXR199440: reaction in the MetaNetX namespace

Reaction: an [alpha-tubuline]-L-lysine + acetate = an [alpha-tubulin]-N6-acetyl-L-lysine + H2O
Mass and charge balanced.

The same reaction in each source database:
- MetaCyc RXN-22631: an [alpha-tubulin]-N6-acetyl-L-lysine + H2O => an [alpha-tubuline]-L-lysine + acetate
